Relations of Homo sapiens LRRC10 in Comparative Toxicogenomics Database, through Pathway Commons

LRRC10 is affected by Resveratrol [PMID 23557933]; aristolochic acid A [PMID 33212167]; benzo[a]pyrene [PMID 27901495]; doxorubicin [PMID 29803840, 30031762]; paracetamol [PMID 26690555]; sunitinib [PMID 31533062]; triclosan [PMID 30510588].